Flunitrazepam
Pan troglodytes, Comparative Toxicogenomics Database, MeSH D005445

Interactions in context:
- Flunitrazepam promotes the reaction [CYP3A4 protein results in increased oxidation of 7-benzyloxy-4-trifluoromethylcoumarin] (PMID 19299527)
